sarcosine oxidasee (formaldehyde-forming)
Rhea reaction RHEA:13313

Enzyme classification: EC 1.5.3.1, sarcosine oxidasee (formaldehyde-forming)
Equation: sarcosine + O2 + H2O = glycine + formaldehyde + H2O2
Left side:
- sarcosine [sarcosine zwitterion]: CHEBI:57433; formula C3H7NO2, charge 0; SMILES C[NH2+]CC(=O)[O-]
- O2 [dioxygen]: CHEBI:15379; formula O2, charge 0; SMILES O=O
- H2O [water]: CHEBI:15377; formula H2O, charge 0; SMILES O
Right side:
- glycine [glycine zwitterion]: CHEBI:57305; formula C2H5NO2, charge 0; SMILES [NH3+]CC(=O)[O-]
- formaldehyde: CHEBI:16842; formula CH2O, charge 0; SMILES C=O
- H2O2 [hydrogen peroxide]: CHEBI:16240; formula H2O2, charge 0; SMILES OO
Reaction SMILES (left to right): C[NH2+]CC(=O)[O-].O=O.[H]O[H]>>[H]C([H])=O.[NH3+]CC(=O)[O-].[H]OO[H]
Status: approved, chemically balanced.
Gene Ontology function: GO:0008115 sarcosine oxidase activity
Cross-references: M-CSA M0113; MetaCyc SARCOX-RXN; KEGG R00610

Enzymes curated in Swiss-Prot (28 proteins, 17 organisms):
- Arthrobacter sp: soxG, Sarcosine oxidase subunit gamma (Q9AGP0; experimental); soxA, Sarcosine oxidase subunit alpha (Q9AGP1; experimental); soxD, Sarcosine oxidase subunit delta (Q9AGP2; experimental); soxB, Sarcosine oxidase subunit beta (Q9AGP3; experimental)
- Corynebacterium sp. (strain P-1): soxB, Sarcosine oxidase subunit beta (P40875; experimental; PMID:11330998, PMID:7692961, PMID:9185627); soxD, Sarcosine oxidase subunit delta (Q46336; experimental; PMID:11330998, PMID:7692961, PMID:9185627); soxA, Sarcosine oxidase subunit alpha (Q46337; experimental; PMID:11330998, PMID:7692961, PMID:9185627); soxG, Sarcosine oxidase subunit gamma (Q46338; experimental; PMID:11330998, PMID:7692961, PMID:9185627)
- Corynebacterium sp. (strain U-96): soxG, Sarcosine oxidase subunit gamma (Q50LE9; experimental; PMID:17395614, PMID:20675294, PMID:7240129); soxA, Sarcosine oxidase subunit alpha (Q50LF0; experimental; PMID:17395614, PMID:20675294, PMID:7240129); soxD, Sarcosine oxidase subunit delta (Q50LF1; experimental; PMID:17395614, PMID:20675294, PMID:7240129); soxB, Sarcosine oxidase subunit beta (Q50LF2; experimental; PMID:17395614, PMID:20675294, PMID:7240129)
- Homo sapiens (Human): PIPOX, Peroxisomal sarcosine oxidase (Q9P0Z9; experimental; PMID:10642506)
- Arabidopsis thaliana (Mouse-ear cress): At2g24580, Probable sarcosine oxidase (Q9SJA7)
- Arthrobacter sp. (strain TE1826): soxA, Monomeric sarcosine oxidase (P40873)
- Bacillus sp. (strain B-0618): soxA, Monomeric sarcosine oxidase (P40859)
- Bacillus sp. (strain NS-129): soxA, Monomeric sarcosine oxidase (P23342)
- Bos taurus (Bovine): PIPOX, Peroxisomal sarcosine oxidase (Q29RU9)
- Caenorhabditis elegans: C15B12.1, Putative sarcosine oxidase (Q18006)
- Dictyostelium discoideum (Social amoeba): DDB_G0291301, Putative bifunctional amine oxidase DDB_G0291301 (Q54EW2)
- Mus musculus (Mouse): Pipox, Peroxisomal sarcosine oxidase (Q9D826)
- Rhizobium meliloti (strain 1021) (Ensifer meliloti) (Sinorhizobium meliloti): soxA, Sarcosine oxidase subunit alpha (O87386; by similarity); soxD, Sarcosine oxidase subunit delta (O87387; by similarity); soxB, Sarcosine oxidase subunit beta (O87388; by similarity)
- Rhodobacter capsulatus (strain ATCC BAA-309 / NBRC 16581 / SB1003): soxB, Sarcosine oxidase subunit beta (Q52671; by similarity)
- Streptomyces avermitilis (strain ATCC 31267 / DSM 46492 / JCM 5070 / NBRC 14893 / NCIMB 12804 / NRRL 8165 / MA-4680): soxA, Monomeric sarcosine oxidase (Q827H4; by sequence model)
- Streptomyces sp. (strain KB210-8SY): soxA, Monomeric sarcosine oxidase (P40854; by sequence model)
- Verticillium dahliae (strain VdLs.17 / ATCC MYA-4575 / FGSC 10137) (Verticillium wilt): SOX1, Peroxisomal sarcosine oxidase 1 (G2XDI2; by similarity)

Literature: PMID:10368302, PMID:16878980, PMID:6158947, PMID:7240129
